MNXR198700: 6,7-dimethyl-8-(1-D-ribityl)lumazine:6,7-dimethyl-8-(1-D-ribityl)lumazine 2,3-butanediyltransferase

Reaction: 2 6,7-dimethyl-8-(1-D-ribityl)lumazine (MNXM1364402) + H(+) (MNXM1) = 5-amino-6-(D-ribitylamino)uracil (MNXM1371813) + riboflavin (MNXM270)
Mass and charge balanced.
EC numbers: 2.5.1.9 (riboflavin synthase)

The same reaction in each source database:
- KEGG R00066 (6,7-dimethyl-8-(1-D-ribityl)lumazine:6,7-dimethyl-8-(1-D-ribityl)lumazine 2,3-butanediyltransferase): 2 6,7-Dimethyl-8-(D-ribityl)lumazine <=> Riboflavin + 5-Amino-6-(1-D-ribitylamino)uracil
- MetaCyc RIBOFLAVIN-SYN-RXN: H+ + 2 6,7-dimethyl-8-(1-D-ribityl)lumazine => 5-amino-6-(D-ribitylamino)uracil + riboflavin
- Rhea 20772: 2 6,7-dimethyl-8-(1-D-ribityl)lumazine + H(+) = 5-amino-6-(D-ribitylamino)uracil + riboflavin
- SABIO-RK 653: 2 6,7-Dimethyl-8-(1-D-ribityl)lumazine = Riboflavin + 4-(1-D-Ribitylamino)-5-amino-2,6-dihydroxypyrimidine
- VMH RBFSb: 2 6,7-Dimethyl-8-(1-D-ribityl)lumazine => Riboflavin + 4-(1-D-Ribitylamino)-5-aminouracil
